BioModels BIOMD0000000165: Saucerman2006_PKA

Organism: Rattus norvegicus
Publication: PMID 16905651
Annotated as: GO:0007188, GO:0034199, DOID:114

The model reproduces Fig 2B of the paper. Model successfully tested on MathSBML

Compartments: ec (size 1) GO:0005576; cell (size 0.25) GO:0005623; membrane (size 0.25) GO:0016020

Species
- Gsbg: symbol Gsbg_cell; in cell; initial 0; GO:0031680
- L: symbol L_cell; in cell; initial 0
- Gsa_gdp: symbol Gsa_gdp_cell; in cell; initial 0; CHEBI:17552; InterPro IPR001019; KEGG C00035
- Gsa_gtp: symbol Gsa_gtp_cell; in cell; initial 0; CHEBI:15996; InterPro IPR001019; KEGG C00044
- b1AR_S464: symbol b1AR_S464_cell; in cell; initial 0; UniProt Q5T5Y4 ADRB1
- PDEcAMP: symbol PDEcAMP_cell; in cell; initial 0
- PDE: symbol PDE_cell; in cell; initial 0.014; UniProt P54750 PDE1A
- ATP: symbol ATP_cell; in cell; initial 5000; fixed; CHEBI:15422; KEGG C00002
- b1AR: symbol b1AR_cell; in cell; initial 0.0132; UniProt Q5T5Y4 ADRB1
- Gs: symbol Gs_cell; in cell; initial 3.83; UniProt P63092 GNAS
- A2RC: symbol A2RC_cell; in cell; initial 0
- A2R: symbol A2R_cell; in cell; initial 0
- PKAC: symbol PKAC_cell; in cell; initial 0
- ARC: symbol ARC_cell; in cell; initial 0
- PKAC_AKAR: symbol PKAC_AKAR_cell; in cell; initial 0; UniProt P17612 PRKACA
- Propranolol: symbol Propranolol_cell; in cell; initial 0
- b1ARinhib: symbol b1ARinhib_cell; in cell; initial 0
- light_spot: symbol light_spot_cell; in cell; initial 0
- AC: symbol AC_cell; in cell; initial 0.0497; UniProt Q08828 ADCY1
- PKI: symbol PKI_cell; in cell; initial 0.18
- PKAC_PKI: symbol PKAC_PKI_cell; in cell; initial 0
- RC: symbol RC_cell; in cell; initial 1.18
- b1AR_Gs: symbol b1AR_Gs_cell; in cell; initial 0; UniProt P63092 GNAS; UniProt Q5T5Y4 ADRB1
- cAMP: symbol cAMP_cell; in cell; initial 0; CHEBI:17489; KEGG C00575
- GsAC: symbol GsAC_cell; in cell; initial 0; UniProt Q08828 ADCY1; UniProt P63092 GNAS
- IBMX: symbol IBMX_cell; in cell; initial 0
- PDE_IBMX: symbol PDE_IBMX_cell; in cell; initial 0
- Fsk: symbol Fsk_cell; in cell; initial 0
- FskAC: symbol FskAC_cell; in cell; initial 0
- b1AR_p: symbol b1AR_p_cell; in cell; initial 0; UniProt Q5T5Y4 ADRB1
- L_b1AR: symbol L_b1AR_cell; in cell; initial 0; UniProt Q5T5Y4 ADRB1
- AKAR: symbol AKAR_cell; in cell; initial 10
- AKARp: symbol AKARp_cell; in cell; initial 0
- PP: symbol PP_cell; in cell; initial 0.67
- PP_AKARp: symbol PP_AKARp_cell; in cell; initial 0
- DMNB_cAMP: symbol DMNB_cAMP_cell; in cell; initial 3.01; CHEBI:17489; KEGG C00575
- L_b1AR_Gs: symbol L_b1AR_Gs_cell; in cell; initial 0; UniProt P63092 GNAS; UniProt Q5T5Y4 ADRB1

Reactions
1. cAMP_synthesis_GsAC: ATP <=> cAMP
   modifier: GsAC (raises the rate)
   rate = Vmax_cAMP_synthesis_GsAC * ATP_cell * 1 / (Km + ATP_cell) * cell
   with Km = 315 0.001*dimensionless metre^-3 mole
   GO:0006171
2. bind_b1AR_propranolol: Propranolol + b1AR <=> b1ARinhib
   rate = (Kf * Propranolol_cell * b1AR_cell + -Kr * b1ARinhib_cell) * cell
   with Kf = 1000 1000*dimensionless metre^3 mole^-1 second^-1, Kr = 8 second^-1
   GO:0031690
3. add_propranolol: (nothing) => Propranolol
   rate = ar_for_add_propranolol * cell
4. cAMP_photolysis: DMNB_cAMP <=> cAMP
   modifier: light_spot
   rate = kphot * light_cAMP_photolysis * DMNB_cAMP_cell * cell
   with kphot = 0.1 1000*dimensionless metre^3 mole^-1 second^-1
5. LRG_activation: L_b1AR_Gs <=> Gsa_gtp + Gsbg + L_b1AR
   rate = k_gact * L_b1AR_Gs_cell * cell
   with k_gact = 16 second^-1
   GO:0004939
6. bind_Lb1AR_Gs: Gs + L_b1AR <=> L_b1AR_Gs
   rate = (Kf * Gs_cell * L_b1AR_cell + -Kr * L_b1AR_Gs_cell) * cell
   with Kf = 1000 1000*dimensionless metre^3 mole^-1 second^-1, Kr = 62 second^-1
   GO:0004939
7. desens_bark: L_b1AR <=> b1AR_S464
   modifier: L_b1AR_Gs (raises the rate)
   rate = k_barkp * (L_b1AR_cell + L_b1AR_Gs_cell) * cell
   with k_barkp = 0.0011 second^-1
8. bind_cAMP_ARC: ARC + cAMP <=> A2RC
   rate = (Kf * ARC_cell * cAMP_cell + -Kr * A2RC_cell) * cell
   with Kf = 1000 1000*dimensionless metre^3 mole^-1 second^-1, Kr = 1640 second^-1
   GO:0030552
9. bind_b1AR_Gs: b1AR + Gs <=> b1AR_Gs
   rate = (Kf * b1AR_cell * Gs_cell + -Kr * b1AR_Gs_cell) * cell
   with Kf = 1000 1000*dimensionless metre^3 mole^-1 second^-1, Kr = 33000 second^-1
   GO:0004939
10. bind_PDEcAMP: PDE + cAMP <=> PDEcAMP
   rate = (Kf * PDE_cell * cAMP_cell + -Kr * PDEcAMP_cell) * cell
   with Kf = 1000 1000*dimensionless metre^3 mole^-1 second^-1, Kr = 1300 second^-1
   GO:0030552
11. Gs_gtp_hydrolysis: Gsa_gtp <=> Gsa_gdp
   rate = khyd * Gsa_gtp_cell * cell
   with khyd = 0.8 second^-1
   GO:0003924
12. Gs_reassociation: Gsbg + Gsa_gdp <=> Gs
   rate = k_reassoc * Gsa_gdp_cell * Gsbg_cell * cell
   with k_reassoc = 1210 1000*dimensionless metre^3 mole^-1 second^-1
   GO:0031684
13. bind_FskAC: AC + Fsk <=> FskAC
   rate = (Kf * AC_cell * Fsk_cell + -Kr * FskAC_cell) * cell
   with Kf = 1000 1000*dimensionless metre^3 mole^-1 second^-1, Kr = 860000 second^-1
14. bind_AKARp_PP: PP + AKARp <=> PP_AKARp
   rate = (Kf * PP_cell * AKARp_cell + -Kr * PP_AKARp_cell) * cell
   with Kf = 1000 1000*dimensionless metre^3 mole^-1 second^-1, Kr = 7000 second^-1
15. desens_pka: b1AR <=> b1AR_p
   modifiers: PKAC (raises the rate), L_b1AR_Gs (raises the rate), L_b1AR (raises the rate)
   rate = (kpkap * PKAC_cell * (L_b1AR_Gs_cell + b1AR_cell + L_b1AR_cell) + -kpkam * b1AR_p_cell) * cell
   with kpkap = 0.0036 1000*dimensionless metre^3 mole^-1 second^-1, kpkam = 0.0022 second^-1
16. bind_L_b1ARGs: b1AR_Gs + L <=> L_b1AR_Gs
   rate = (Kf * b1AR_Gs_cell * L_cell + -Kd * L_b1AR_Gs_cell) * cell
   with Kf = 1000 1000*dimensionless metre^3 mole^-1 second^-1, Kd = 0.535714 second^-1
   GO:0004939
17. bind_L_b1AR: L + b1AR <=> L_b1AR
   rate = (Kf * L_cell * b1AR_cell + -Kr * L_b1AR_cell) * cell
   with Kf = 1000 1000*dimensionless metre^3 mole^-1 second^-1, Kr = 285 second^-1
   GO:0031690
18. bind_A2R_PKAC: A2RC <=> A2R + PKAC
   rate = (Kf * A2RC_cell + -Kr * A2R_cell * PKAC_cell) * cell
   with Kf = 4375 second^-1, Kr = 1000 1000*dimensionless metre^3 mole^-1 second^-1
19. inhib_PKAC: PKAC + PKI <=> PKAC_PKI
   rate = (Kf * PKAC_cell * PKI_cell + -Kr * PKAC_PKI_cell) * cell
   with Kf = 1000 1000*dimensionless metre^3 mole^-1 second^-1, Kr = 0.2 second^-1
   GO:0004862
20. bind_RC_cAMP: RC + cAMP <=> ARC
   rate = (Kf * RC_cell * cAMP_cell + -Kr * ARC_cell) * cell
   with Kf = 1000 1000*dimensionless metre^3 mole^-1 second^-1, Kr = 9140 second^-1
   GO:0030552
21. cAMP_synthesis_FskAC: ATP <=> cAMP
   modifier: FskAC (raises the rate)
   rate = Vmax_cAMP_synthesis_FskAC * ATP_cell * 1 / (Km + ATP_cell) * cell
   with Km = 860 0.001*dimensionless metre^-3 mole
   GO:0006171
22. add_Ligand: (nothing) => L
   rate = ar_for_add_Ligand * cell
23. bind_Gs_AC: Gsa_gtp + AC <=> GsAC
   rate = (Kf * Gsa_gtp_cell * AC_cell + -Kr * GsAC_cell) * cell
   with Kf = 1000 1000*dimensionless metre^3 mole^-1 second^-1, Kr = 400 second^-1
   GO:0008179
24. resens_bark: b1AR_S464 <=> L_b1AR
   rate = k_barkm * b1AR_S464_cell * cell
   with k_barkm = 0.0022 second^-1
25. bind_PKAC_AKAR: AKAR + PKAC <=> PKAC_AKAR
   rate = (Kf * AKAR_cell * PKAC_cell + -Kr * PKAC_AKAR_cell) * cell
   with Kf = 1000 1000*dimensionless metre^3 mole^-1 second^-1, Kr = 21000 second^-1
26. inhibit_PDE: PDE + IBMX <=> PDE_IBMX
   rate = (Kf_inhibit_PDE * PDE_cell * IBMX_cell + -Kr_inhibit_PDE * PDE_IBMX_cell) * cell
27. AKARp_dephosph: PP_AKARp <=> PP + AKAR
   rate = kcat_PP_AKARp * PP_AKARp_cell * cell
   with kcat_PP_AKARp = 8.5 second^-1
28. AKAR_phosph: PKAC_AKAR <=> AKARp + PKAC
   rate = kpka_akar * PKAC_AKAR_cell * cell
   with kpka_akar = 54 second^-1
29. RG_activation: b1AR_Gs <=> Gsa_gtp + Gsbg + b1AR
   rate = k_gact * b1AR_Gs_cell * cell
   with k_gact = 16 second^-1
   GO:0004939
30. cAMP_degradation: PDEcAMP <=> PDE
   rate = kpde * PDEcAMP_cell * cell
   with kpde = 5 second^-1
   GO:0006198

Rules and equations
- Vmax_cAMP_synthesis_GsAC = k_ac_gsa_cAMP_synthesis_GsAC * GsAC_cell
- light_cAMP_photolysis = {1 if time > ton_global_light_cAMP_photolysis and time < toff_global_light_cAMP_photolysis; otherwise 0} + {light_spot_cell if time > ton_local_light_cAMP_photolysis and time < toff_local_light_cAMP_photolysis; otherwise 0}
- Vmax_cAMP_synthesis_FskAC = kfsk_cAMP_synthesis_FskAC * FskAC_cell
- Kf_inhibit_PDE = {1000 if time > 1000; otherwise 0}
- Kr_inhibit_PDE = {30000 if time > 1000; otherwise 0}
- ar_for_add_propranolol = {(Propranolol_pipette + -Propranolol_cell) * 1 / tauPropranolol if time > t_propadd; otherwise 0}
- ar_for_add_Ligand = {(L_pipette + -L_cell) * 1 / tauL if time > t_Ladd; otherwise 0}
- Ratio_AKARp_AKARtot = AKARp_cell / (AKAR_cell + AKARp_cell + PKAC_AKAR_cell + PP_AKARp_cell)

Parameters
k_ac_gsa_cAMP_synthesis_GsAC = 2.5 second^-1; ton_global_light_cAMP_photolysis = 2160 second; toff_global_light_cAMP_photolysis = 2165 second; ton_local_light_cAMP_photolysis = 0 second; toff_local_light_cAMP_photolysis = 0 second; kfsk_cAMP_synthesis_FskAC = 7.3 second^-1; t_propadd = 2420; Propranolol_pipette = 1; tauPropranolol = 1; t_Ladd = 2160; L_pipette = 0.1; tauL = 1